Pathway figure: Simplified pathway diagram showing the Leishmania-APC and T cell interaction
Paper: Identification of Th1/Th2 regulatory switch to promote healing response during leishmaniasis: a computational approach. Piyali Ganguli, et al. EURASIP J Bioinform Syst Biol. 2015 Dec;2015:13. PMC4666900, Fig. 1
Possible Homo sapiens genes, matched automatically to the figure's text: APC, IL6, IL4, IFNAR1, IFNAR2, IRF3, IFNG, STAT3, ELK1, JAK2, IL10, CD28, STAT4, MTOR, LCK, IL2, ZAP70, CD4, AR, IL5, STAT1, IL6R, IL3

Caption: Simplified pathway diagram showing the Leishmania-APC and T cell interaction. The diagram shows the juxtacrine and paracrine regulations between the different cells. The Leishmania antigen molecules are shown in orange. The cytoplasmic and nuclear proteins of the APC and T cell are color coded as blue and peach respectively. The target molecules that are produced as output by the two cells are colored green (for protein) and deep-pink (for non-protein molecules)
